CPNE3, copine III (Homo sapiens)

Lipid-related gene in the LIPID MAPS Proteome Database (LMP000885). Gene ID 8895. UniProt O75131.

Synonyms: CPN3; PRO1071
Alternate names: copine-3
Map Location: 8q21.3
Summary: Calcium-dependent membrane-binding proteins may regulate molecular events at the interface of the cell membrane and cytoplasm. This gene encodes a protein which contains two type II C2 domains in the amino-terminus and an A domain-like sequence in the carboxy-terminus. The A domain mediates interactions between integrins and extracellular ligands. [provided by RefSeq, Aug 2008]
Function: May function in membrane trafficking. Exhibits calcium- dependent phospholipid binding properties (By similarity).
Ptm: Phosphorylated on serine and threonine residues.
Similarity: Belongs to the copine family.
Similarity: Contains 1 VWFA domain.
Similarity: Contains 2 C2 domains. {ECO
Tissue Specificity: Ubiquitous.
GO function: calcium-dependent phospholipid binding (TAS); poly(A) RNA binding (IDA); protein serine/threonine kinase activity (IDA); transporter activity (TAS)
GO process: lipid metabolic process (TAS); protein phosphorylation (IDA); vesicle-mediated transport (TAS)
GO component: cytoplasm (NAS); cytosol (IDA); extracellular vesicular exosome (IDA)
Domains: C2 domain; Copine; von Willebrand factor, type A